Etv2 (MGI:MGI:99253)
Organism: Mus musculus
Type: Gene Ontology causal activity model

Annotated activities:
- Etv2 acts causally upstream of or within hemopoiesis [direct assay: PMID 18462699]
- Etv2 acts causally upstream of or within mesoderm formation [direct assay: PMID 18462699]
- Etv2 acts causally upstream of or within Notch signaling pathway [direct assay: PMID 18462699]
- Etv2 acts causally upstream of or within positive regulation of endothelial cell differentiation [direct assay: PMID 18462699]
- Etv2 acts causally upstream of or within Wnt signaling pathway [direct assay: PMID 18462699]
- Etv2 acts causally upstream of or within positive regulation of gene expression (input Kdr) [direct assay: PMID 18462699]
- Etv2 acts causally upstream of or within placenta development [mutant phenotype: PMID 18462699]
- Etv2 acts causally upstream of or within BMP signaling pathway (part of mesodermal cell fate specification) [direct assay: PMID 18462699]
- Etv2 acts causally upstream of or within blood vessel morphogenesis [mutant phenotype: PMID 18462699]
- Etv2 acts causally upstream of or within positive regulation of transcription by RNA polymerase II [genetic interaction: PMID 16630543]
- Etv2 acts causally upstream of or within in utero embryonic development [mutant phenotype: PMID 18462699]
- Etv2 acts causally upstream of or within positive regulation of mesoderm development [direct assay: PMID 18462699]
- Etv2 acts causally upstream of or within erythrocyte differentiation [mutant phenotype: PMID 18462699]
- Etv2 acts causally upstream of or within blastocyst development [mutant phenotype: PMID 16630543]